Organism: Rattus norvegicus

Receptors in cell-cell communication lists:
1. Ptprd: listed by ConnectomeDB2025; PMID 21926414

Ligand: Il1rapl1
Protein name: Interleukin-1 receptor accessory protein-like 1